# ABC-type Na+ transporter
EC 7.2.2.4
Class: Translocases > Catalysing the translocation of inorganic cations > Linked to the hydrolysis of a nucleoside triphosphate
Systematic name: ATP phosphohydrolase (ABC-type, Na+-exporting)
Also called: natAB (gene names)

Reaction
ATP + H2O + Na+[side 1] = ADP + phosphate + Na+[side 2]

Substrates
ATP; H2O; Na+[side 1]

Products
ADP; phosphate; Na+[side 2]

Comment
ABC-type (ATP-binding cassette-type) transporter, characterized by the presence of two similar ATP-binding domains/proteins and two integral membrane domains/proteins. This bacterial enzyme, characterized from Bacillus subtilis, exports Na+ ions out of the cell. cf. EC 7.2.2.1, Na+-transporting two-sector ATPase and EC 7.2.2.3, P-type Na+ transporter.

Orthologs
sodium transport system ATP-binding protein (natA, K09697)

History
EC 7.2.2.4 created 2018

References
Cheng J et al. A two-gene ABC-type transport system that extrudes Na+ in Bacillus subtilis is induced by ethanol or protonophore. Mol Microbiol 23:1107-20 (1997) PMID:9106203
Ogura M et al. The Bacillus subtilis NatK-NatR two-component system regulates expression of the natAB operon encoding an ABC transporter for sodium ion extrusion. Microbiology 153:667-75 (2007) PMID:17322186
